Pathway figure: Schematic representation of the intracellular cholesterol transport pathway
Paper: INTRACELLULAR CHOLESTEROL HOMEOSTASIS AND AMYLOID PRECURSOR PROTEIN PROCESSING. Mark Burns, et al. Biochim Biophys Acta. ;1801(8):853-859. PMC2886153, F1
Candidate Homo sapiens genes, from OCR of the figure and alias matching: NPC1, NPC2, SCAP

Caption: Schematic representation of the intracellular cholesterol transport pathway. Extracellular cholesterol enters the cell via the LDL receptor and endocytosis. Transport from the endosomal system to the endoplasmic reticulum (ER) occurs via transport proteins such as Niemann-Pick Type C (NPC) protein. Once at the ER, excess cholesterol is converted to cholesterol ester by ACAT. If intracellular cholesterol levels drop, the N-terminus of the Sterol Regulatory Element Binding Protein (SREBP) is released and enters the cell nucleus, resulting in transcription of mRNA to increase cholesterol production and increase receptors for extracellular cholesterol.
